A glycan

Properties:
  Mass: 2589.4
  Composition: (Gal)3 (GlcNAc)5 (Man)3 (Neu5Ac)2

Name of this glycan: (Gal)3 (GlcNAc)5 (Man)3 (Neu5Ac)2
KEGG glycan G12924

Cross-references:
  GlyTouCan: G60829NM
  JCGGDB: JCGG-STR016141

References:
  Tsujii-Hayashi Y et al. A potential endogenous ligand of annexin IV in the exocrine pancreas. Carbohydrate structure of GP-2, a glycosylphosphatidylinositol-anchored glycoprotein of zymogen granule membranes. J Biol Chem 277:47493-9 (2002) PMID:12324456
